Yy2: innate immunity interactions
Curated in InnateDB. Organism: Mus musculus.

Tet2 interacts with Yy2 (physical association). coimmunoprecipitation, dendritic cell, bone marrow, PMID 26287468